PIGR: innate immunity interactions
Curated in InnateDB. Organism: Homo sapiens.

CXCL1 interacts with PIGR (physical association). coimmunoprecipitation, bronchial epithelial cell, PMID 11509627
CXCL5 interacts with PIGR (physical association). coimmunoprecipitation, bronchial epithelial cell, PMID 11509627
Complex of 103 interactors (physical association). anti bait coimmunoprecipitation, peripheral blood, PMID 22278372
IL8 interacts with PIGR (physical association). coimmunoprecipitation, bronchial epithelial cell, PMID 11509627
PIGR interacts with CCL5 (physical association). coimmunoprecipitation, bronchial epithelial cell, PMID 11509627